Uncharacterized fimbrial-like protein SfmA (sfmA, b0530, UniProt P0ABW5)

Organism: Escherichia coli K-12 MG1655
General function: cell adhesion
Specific function: Part of the sfmACDHF fimbrial operon. Could contribute to adhesion to various surfaces in specific environmental niches. Increases adhesion to eukaryotic T24 bladder epithelial cells in the absence of fim genes.

Gene Ontology:
Function: cell adhesion; pilus